Ifosfamide
KEGG compound C07047
Also called: Isophosphamide

## Properties
* Formula: C7H15Cl2N2O2P
* Exact mass: 260.0248
* Mol weight: 261.08

## Reactions
* Ifosfamide + NADPH + H+ + Oxygen <=> 4-Hydroxyifosfamide + NADP+ + H2O (R08285, EC 1.14.14.-)
* Ifosfamide <=> Dechloroethylcyclophosphamide + Chloroacetaldehyde (R08286, EC 1.14.14.1, 1.14.14.-)
* Ifosfamide <=> 2-Dechloroethylifosfamide + Chloroacetaldehyde (R08287, EC 1.14.14.1, 1.14.14.-)

## Pathways
* Drug metabolism - cytochrome P450 (map00982)

## Classification
* Prodrugs [br08324.html]

## Comment
* Same as: D00343

## Cross-references
* CAS: 3778-73-2
* PubChem: 9259
* ChEBI: 5864
* J-GLOBAL: J2.196B
